Caption: (A) A aroposed biosynthetic pathway for blasticidin S (1) based on the pervious assignment of BlsE as a decarboxylase. Proteins encoded by the bls gene cluster with putative roles in the pathway are also shown. BlsM: CMP hydrolase; BlsD: CGA synthase; BlsH: aminotransferase; BlsI: putative ligase; BlsK: leucyl transferase; BlsG: arginine 2, 3-aminomutase; BlsL: guanidino methyltransferase; PepN: a general aminopeptidase in the cellular pool of Streptomyces, Saccharomyces and E. coli. (B) Kolbe-type mechanism proposed for the BlsE catalyzed reaction, which has since been ruled out.
Paper: The Radical SAM Enzyme BlsE Catalyzes a Radical Mediated 1,2-Diol Dehydration during the Biosynthesis of Blasticidin S. Yu-Hsuan Lee, et al. J Am Chem Soc. ;144(10):4478-4486. PMC8934444, F2
Pathway figure: Radical SAM Enzyme BlsE Catalyzes a Radical Mediated 1,2-Diol Dehydration during the Biosynthesis of Blasticidin S
